MNXR168091: reaction in the MetaNetX namespace

Reaction: UDP + a neolactoside IV(3)-beta-[Gal-beta-(1->3)-GlcNAc]-nLc4Cer(d18:1(4E)) = UDP-alpha-D-galactose + a neolactoside IV(3)-beta-GlcNAc-nLc4Cer(d18:1(4E))
Not balanced or not checked.
Compounds:
- UDP (MNXM1102128; chebi:58223), C9H11N2O12P2, charge -3, SMILES O=C1C=CN([C@@H]2O[C@H](COP(=O)([O-])OP(=O)([O-])[O-])[C@@H](O)[C@H]2O)C(=O)N1
- a neolactoside IV(3)-beta-[Gal-beta-(1->3)-GlcNAc]-nLc4Cer(d18:1(4E)) (MNXM147050; chebi:78565), C59H102N3O33*, charge 0, SMILES [*]C(=O)N[C@@H](CO[C@@H]1O[C@H](CO)[C@@H](O[C@@H]2O[C@H](CO)[C@H](O)[C@H](O[C@@H]3O[C@H](CO)[C@@H](O[C@@H]4O[C@H](CO)[C@H](O)[C@H](O[C@@H]5O[C@H](CO)[C@@H](O)[C@H](O[C@@H]6O[C@H](CO)[C@H](O)[C@H](O)[C@H]6O)[C@H]5NC(C)=O)[C@H]4O)[C@H](O)[C@H]3NC(C)=O)[C@H]2O)[C@H](O)[C@H]1O)[C@H](O)/C=C/CCCCCCCCCCCCC
- UDP-alpha-D-galactose (MNXM1104754; chebi:66914), C15H22N2O17P2, charge -2, SMILES O=C1C=CN([C@@H]2O[C@H](COP(=O)([O-])OP(=O)([O-])O[C@H]3O[C@H](CO)[C@H](O)[C@H](O)[C@H]3O)[C@@H](O)[C@H]2O)C(=O)N1
- a neolactoside IV(3)-beta-GlcNAc-nLc4Cer(d18:1(4E)) (MNXM164477; chebi:142448), C53H92N3O28*, charge 0, SMILES [*]C(=O)N[C@@H](CO[C@@H]1O[C@H](CO)[C@@H](O[C@@H]2O[C@H](CO)[C@H](O)[C@H](O[C@@H]3O[C@H](CO)[C@@H](O[C@@H]4O[C@H](CO)[C@H](O)[C@H](O[C@@H]5O[C@H](CO)[C@@H](O)[C@H](O)[C@H]5NC(C)=O)[C@H]4O)[C@H](O)[C@H]3NC(C)=O)[C@H]2O)[C@H](O)[C@H]1O)[C@H](O)/C=C/CCCCCCCCCCCCC

The same reaction in each source database:
- Rhea 41936: a neolactoside IV(3)-beta-GlcNAc-nLc4Cer(d18:1(4E)) + UDP-alpha-D-galactose = a neolactoside IV(3)-beta-[Gal-beta-(1->3)-GlcNAc]-nLc4Cer(d18:1(4E)) + UDP + H(+)
